MNXR149539: reaction in the MetaNetX namespace

Reaction: levopimaradienal = L-Pimaric acid
Not balanced or not checked.
Compounds:
- levopimaradienal (MNXM734866; chebi:52483), C20H30O, charge 0, SMILES CC(C)C1=CC[C@H]2C(=C1)CC[C@@H]1[C@]2(C)CCC[C@@]1(C)C=O
- L-Pimaric acid (MNXM741028; chebi:29615), C20H30O2, charge 0, SMILES CC(C)C1=CC[C@H]2C(=C1)CC[C@@H]1[C@]2(C)CCC[C@@]1(C)C(=O)O

The same reaction in each source database:
- KEGG R06358: Levopimarinal <=> Levopimaric acid
